AT3G27870, putative phospholipid-transporting ATPase 8 (Arabidopsis thaliana)

Lipid-related gene in the LIPID MAPS Proteome Database (LMP011218). Gene ID 822407. UniProt Q9LK90.

Alternate names: putative phospholipid-transporting ATPase 8
EC Number: 3.6.3.1
Catalytic Activity: ATP + H(2)O + phospholipid(Side 1) = ADP + phosphate + phospholipid(Side 2).
Function: Involved in transport of phospholipids. {ECO:0000305}.
Similarity: Belongs to the cation transport ATPase (P-type) (TC 3.A.3) family. Type IV subfamily. {ECO:0000305}.
Subcellular Location: Membrane; Multi-pass membrane protein.
GO function: ATP binding (IEA); cation-transporting ATPase activity (IEA); magnesium ion binding (IEA); phospholipid-translocating ATPase activity (IEA)
GO component: integral component of membrane (IEA)
Domains: ATPase_P-typ_transduc_dom_A; Cation_transp_P_typ_ATPase; HAD-like domain; P-type ATPase, cytoplasmic domain N; P-type ATPase, phosphorylation site; P-type ATPase, subfamily IV